# References for The Vesicular Membrane Neurensin/TMEM74 (Neurensin/TMEM74) Family (TC 8.A.122)

Boada-Romero, E., I. Serramito-Gómez, M.P. Sacristán, D.L. Boone, R.J. Xavier, and F.X. Pimentel-Muiños. (2016). The T300A Crohn''s disease risk polymorphism impairs function of the WD40 domain of ATG16L1. Nat Commun 7: 11821.
Bone, B., L. Griffith, M. Jefferson, Y. Yamauchi, T. Wileman, and P.P. Powell. (2025). ATG16L1 WD domain and linker regulates lipid trafficking to maintain plasma membrane integrity to limit influenza virus infection. Autophagy 21: 1911-1926.
Duque, T.L.A., M. Paddar, E. Trosdal, R. Javed, L. Allers, M.H. Mudd, P. Akepati, S.R. Mishra, M. Salemi, B. Phinney, S.B. Bratton, T. Wileman, and V. Deretic. (2025). ATG16L1 controls mammalian vacuolar proton ATPase. J. Cell Biol. 224:.
Keremu, A., X. Maimaiti, A. Aimaiti, M. Yushan, Y. Alike, Y. Yilihamu, and A. Yusufu. (2017). NRSN2 promotes osteosarcoma cell proliferation and growth through PI3K/Akt/MTOR and Wnt/β-catenin signaling. Am J Cancer Res 7: 565-573.
Mei, L., X. Chen, F. Wei, X. Huang, L. Liu, J. Yao, J. Chen, X. Luo, Z. Wang, and A. Yang. (2023). Tethering ATG16L1 or LC3 induces targeted autophagic degradation of protein aggregates and mitochondria. Autophagy 1-17. [Epub: Ahead of Print]
Nagata, K., H. Suzuki, A. Niiya-Kato, S. Kinoshita, S. Taketani, and M. Araki. (2006). Neurensin-1 expression in the mouse retina during postnatal development and in the cultured retinal neurons. Brain Res 1081: 65-71.
Nakanishi, K., M. Ida, H. Suzuki, C. Kitano, A. Yamamoto, N. Mori, M. Araki, and S. Taketani. (2006). Molecular characterization of a transport vesicle protein Neurensin-2, a homologue of Neurensin-1, expressed in neural cells. Brain Res 1081: 1-8.
Shao, L.X., Q. Jiang, X.X. Liu, D.M. Gong, Y.X. Yin, G. Wu, N.H. Sun, C.K. Wang, Q.Z. Chen, C. Yu, W.X. Shi, H.Y. Fan, K. Fukunaga, Z. Chen, Y.M. Lu, and F. Han. (2019). Functional coupling of Tmem74 and HCN1 channels regulates anxiety-like behavior in BLA neurons. Mol Psychiatry. [Epub: Ahead of Print]
Tang, W., A. Ren, H. Xiao, H. Sun, and B. Li. (2017). Highly expressed NRSN2 is related to malignant phenotype in ovarian cancer. Biomed Pharmacother 85: 248-255.
Yu, C., L. Wang, B. Lv, Y. Lu, L. Zeng, Y. Chen, D. Ma, T. Shi, and L. Wang. (2008). TMEM74, a lysosome and autophagosome protein, regulates autophagy. Biochem. Biophys. Res. Commun. 369: 622-629.
Zhang, X.Y., J.L. Kuang, C.S. Yan, X.Y. Tu, J.H. Zhao, X.S. Cheng, and X.Q. Ye. (2015). NRSN2 promotes non-small cell lung cancer cell growth through PI3K/Akt/mTOR pathway. Int J Clin Exp Pathol 8: 2574-2581.